oleate biosynthesis III (cyanobacteria)

3 reactions in ModelSEED biochemistry, ordered through shared intermediates.

1. glycerol-3-phosphate acyltransferase (C18:0) (rxn34959): H+ + Glycerol-3-phosphate + Stearoyl-[acyl-carrier protein] <=> ACP + 1-octadecanoyl-sn-glycerol 3-phosphate
2. unnamed reaction (rxn41206): Acyl-[acyl-carrier protein] + 1-octadecanoyl-sn-glycerol 3-phosphate <=> ACP + 1-Stearoyl-L-Phosphatidate
3. unnamed reaction (rxn43777): O2 + 2 H+ + 2 Reduced-ferredoxins + 1-Stearoyl-L-Phosphatidate <=> 2 H2O + 2 Oxidized-ferredoxins + 1-Oleoyl-L-Phosphatidate. EC 1.14.19.28

Classes: Oleate Biosynthesis; Polyunsaturated Fatty Acid Biosynthesis; Unsaturated Fatty Acid Biosynthesis; Fatty Acid Biosynthesis; Fatty Acid and Lipid Biosynthesis

Contained in: superpathway of stearidonate biosynthesis (cyanobacteria)